(E)-2-methylcrotonoyl-CoA :13-hydroxylupinine O-2-methylcrotonoyltransferase
KEGG reaction R04205

Equation
2-Methylbut-2-enoyl-CoA + 13-Hydroxylupanine <=> CoA + 13-(2-Methylcrotonoyl)oxylupanine

Compounds
- CoA (C00010, C21H36N7O16P3S)
- 13-Hydroxylupanine (C02621, C15H24N2O2)
- 2-Methylbut-2-enoyl-CoA (C03345, C26H42N7O17P3S)
- 13-(2-Methylcrotonoyl)oxylupanine (C04170, C20H30N2O3)

Substrate-product pairs
- CoA / 2-Methylbut-2-enoyl-CoA (RC00004)
- 13-Hydroxylupanine / 13-(2-Methylcrotonoyl)oxylupanine (RC00055)

Pathways
- Tropane, piperidine and pyridine alkaloid biosynthesis (map00960)

Enzymes
- 13-hydroxylupanine O-tigloyltransferase (EC 2.3.1.93)

Orthologs
- 13-hydroxylupinine O-tigloyltransferase (HMT, K13610)

Cross-references
- RHEA: 12363
